Complex: NatB N-alpha-acetyltransferase complex
Organism: Saccharomyces cerevisiae S288C
Complex Portal accession: CPX-782
Also called: N-terminal acetyltransferase B complex; NatB Nalpha-terminal acetyltransferase; N(alpha)-acetyltransferase NatB

N(alpha)-acetyltransferases, NatA (CPX-783), NatB and NatC (CPX-781), carry out N-terminal acetylation, the covalent attachment of an acetyl group (CH3CO) to the free alpha-amino group (NH3+) at the N-terminal end of a polypeptide, one of the most common co-translational modifications. This changes the electrostatic properties of proteins and therefore protein function, stability and localization. NatB is responsible for the acetylation of methionine-acidic/hydrophilic N-termini (Met-Asp-, Met-Asn-, Met-Glu-, and Met-Gln-).

Properties: NAT3 is the catalytic subunit, MDM20 anchors to the ribosome and interacts with nascent polypeptides.

Gene Ontology: NatB complex (GO:0031416); peptide alpha-N-acetyltransferase activity (GO:0004596)

Components:
1. NAT3 (N-terminal acetyltransferase B complex catalytic subunit NAT3, UniProt Q06504)
2. MDM20 (N-terminal acetyltransferase B complex subunit MDM20, UniProt Q12387)

EC: 2.3.1.254
Rhea reactions: RHEA:50484, RHEA:50492, RHEA:50480, RHEA:50488
Evidence: biological system reconstruction evidence based on inference from background scientific knowledge used in manual assertion (ECO:0005547)
References: PMID 12890471